MNXR164477: meromycolic acid 3-oxoacyl-(acyl carrier protein) synthase II

Reaction: CO2 (MNXM13) + a soluble [acyl-carrier protein] (MNXM740695) + an ultra-long-chain di-unsaturated 3-oxo-fatty-acyl-[acp] (MNXM744066) = H(+) (MNXM1) + an acyl-[acyl-carrier protein] (MNXM729093) + a malonyl-[acp] (MNXM731939)
Mass and charge balanced.
Compounds:
- CO2 (MNXM13; chebi:16526), CO2, charge 0, SMILES O=C=O
- a soluble [acyl-carrier protein] (MNXM740695; metacycM:ACP), C14H25N3O8PS*2, charge -1, SMILES [*]N[C@@H](COP(=O)([O-])OCC(C)(C)[C@@H](O)C(=O)NCCC(=O)NCCS)C([*])=O
- an ultra-long-chain di-unsaturated 3-oxo-fatty-acyl-[acp] (MNXM744066; metacycM:VL-Diunsaturated-3-Oxo-Acyl-ACPs), C17H26N3O10PS*3, charge -1, SMILES [*]N[C@@H](COP(=O)([O-])OCC(C)(C)[C@@H](O)C(=O)NCCC(=O)NCCSC(=O)CC([*])=O)C([*])=O
- H(+) (MNXM1; mnx:PROTON), H, charge 1, SMILES [H+]
- an acyl-[acyl-carrier protein] (MNXM729093; metacycM:ACYL-ACP), C15H24N3O9PS*3, charge -1, SMILES [*]N[C@@H](COP(=O)([O-])OCC(C)(C)[C@@H](O)C(=O)NCCC(=O)NCCSC([*])=O)C([*])=O
- a malonyl-[acp] (MNXM731939; metacycM:MALONYL-ACP), C17H26N3O11PS*2, charge -2, SMILES [*]N[C@@H](COP(=O)([O-])OCC(C)(C)[C@@H](O)C(=O)NCCC(=O)NCCSC(=O)CC(=O)[O-])C([*])=O
EC numbers: 2.3.1.294 (meromycolic acid 3-oxoacyl-(acyl carrier protein) synthase II)

The same reaction in each source database:
- MetaCyc RXN-19847: an ultra-long-chain di-unsaturated fattyl acyl-[acp] + a malonyl-[acp] + H+ => an ultra-long-chain di-unsaturated 3-oxo-fatty-acyl-[acp] + a soluble [acyl-carrier protein] + CO2
